Target: Monoamine oxidase A
Class: enzyme
Family: Catecholamine turnover
Genes: human MAOA; mouse Maoa; rat Maoa

Ligands:
1. Approved drug: bifemelane (inhibitor, inhibition; pKi 5.4; human; PMID 3335842)
2. Approved drug: linezolid (inhibitor, inhibition; pIC50 4.3; human; PMID 26536532)
3. Approved drug: moclobemide (inhibitor, inhibition; pKi 8.3; human; PMID 21680183)
4. Approved drug: phenelzine (inhibitor, irreversible inhibition; pKi 7.3; human; PMID 18426226)
5. Approved drug: pirlindole (inhibitor, inhibition; human; PMID 9564636)
6. Approved drug: selegiline (inhibitor, inhibition; pKi 4.2; human; PMID 21377879)
7. Approved drug: tranylcypromine (inhibitor, inhibition; pIC50 4.7; human; PMID 15110846)
8. CR4056 (inhibitor, inhibition, selective; pIC50 6.7; human; PMID 21647215)
9. acacetin (inhibitor, inhibition; pKi 7.2; human; PMID 27754693)
10. befloxatone (inhibitor, inhibition; human; PMID 10333983)
11. clorgiline (inhibitor, inhibition; human)
12. harmaline (inhibitor, inhibition; pIC50 7.5; human; PMID 33071056)
13. harmaline (inhibitor, inhibition; pIC50 7.9; mouse; PMID 7490728)